carnitine monooxygenase subunit
KEGG ortholog K22443
Symbol: cntA
EC: 1.14.13.239

Functional classification:
KEGG Orthology (KO) > Not Included in Pathway or Brite > Unclassified: metabolism > Enzymes with EC numbers
Enzymes > 1. Oxidoreductases > 1.14  Acting on paired donors, with incorporation or reduction of molecular oxygen > 1.14.13  With NADH or NADPH as one donor, and incorporation of one atom of oxygen into the other donor > 1.14.13.239  carnitine monooxygenase

Genes in model organisms:
Escherichia coli K-12 MG1655: yeaW

Cross-references:
COG: COG4638

References:
Zhu Y et al. Carnitine metabolism to trimethylamine by an unusual Rieske-type oxygenase from human microbiota. Proc Natl Acad Sci U S A 111:4268-73 (2014) doi:10.1073/pnas.1316569111
Koeth RA et al. gamma-Butyrobetaine is a proatherogenic intermediate in gut microbial metabolism of L-carnitine to TMAO. Cell Metab 20:799-812 (2014) doi:10.1016/j.cmet.2014.10.006
